Pathway figure: Biosynthesis of the ADR-GlyU disaccharide core 17a
Paper: Enzymatic Synthesis of the Ribosylated Glycyl-Uridine Disaccharide Core of Peptidyl Nucleoside Antibiotics. Zheng Cui, et al. J Org Chem. 2018 Jul 6;83(13):7239-7249. PMC6291243, F2
Automatic matches of the figure's words to Homo sapiens gene names (unchecked): LIPK, LIPN, LIPM

Caption: Biosynthesis of the ADR-GlyU disaccharide core 17a. Enzymes from the 4 biosynthetic pathway (annotated as Lip proteins in bold) were previously functionally assigned using the probable native substrates with the lone exception being LipN, which was characterized using a surrogate sugar acceptor, uridine. The Mur proteins involved in 7-9 biosynthesis have moderate sequence homology to the corresponding Lip protein and hence putatively catalyze the same reaction.
